6-lactoyl-5,6,7,8-tetrahydropterin (cpd37579) in ModelSEED biochemistry

formula C9H13N5O3, charge 0; SMILES CC(O)C(=O)[C@H]1CNc2[nH]c(=N)[nH]c(=O)c2N1; InChIKey HKCYZTKHPLJZDR-SRBOSORUSA-N

Synonyms: (6R)-2-amino-6-(2-hydroxypropanoyl)-5,6,7,8-tetrahydropteridin-4(1H)-one

ChEBI 136565

Formed in:
- NADP + Tetrahydrobiopterin <=> NADPH + H+ + 6-lactoyl-5,6,7,8-tetrahydropterin (rxn51549)
Consumed in:
- NADP + 6-lactoyl-5,6,7,8-tetrahydropterin <=> NADPH + H+ + 6-Pyruvoyltetrahydropterin (rxn48709)